IL5
Type: protein
Organism: Homo sapiens
Identifier: P05113
Protein name: Interleukin-5

Targets:
1. IL5 up-regulates AKT1 (indirect). PMID 21106848
2. IL5 up-regulates IL5RA by binding. PMID 8567620